MNXR203548: reaction in the MetaNetX namespace

Reaction: reduced [NADPH--hemoprotein reductase] (MNXM1090405) + (25R)-3alpha,7alpha-dihydroxy-5beta-cholestan-26-oate (MNXM1107209) + O2 (MNXM735438) = oxidized [NADPH--hemoprotein reductase] (MNXM1090406) + (25R)-3alpha,7alpha,12alpha-trihydroxy-5beta-cholestan-26-oate (MNXM730275) + H2O (WATER)
Not balanced or not checked.
Compounds:
- reduced [NADPH--hemoprotein reductase] (MNXM1090405; rheaG:11964)
- (25R)-3alpha,7alpha-dihydroxy-5beta-cholestan-26-oate (MNXM1107209; chebi:58750), C27H45O4, charge -1, SMILES C[C@H](CCC[C@@H](C)[C@H]1CC[C@H]2[C@@H]3[C@H](O)C[C@@H]4C[C@H](O)CC[C@]4(C)[C@H]3CC[C@]12C)C(=O)[O-]
- O2 (MNXM735438; chebi:15379), O2, charge 0, SMILES O=O
- oxidized [NADPH--hemoprotein reductase] (MNXM1090406; rheaG:11965)
- (25R)-3alpha,7alpha,12alpha-trihydroxy-5beta-cholestan-26-oate (MNXM730275; chebi:58734), C27H45O5, charge -1, SMILES C[C@H](CCC[C@@H](C)[C@H]1CC[C@H]2[C@@H]3[C@H](O)C[C@@H]4C[C@H](O)CC[C@]4(C)[C@H]3C[C@H](O)[C@]12C)C(=O)[O-]
- H2O (WATER; mnx:WATER), H2O, charge 0, SMILES [H]O[H]

The same reaction in each source database:
- Rhea 82331: (25R)-3alpha,7alpha-dihydroxy-5beta-cholestan-26-oate + reduced [NADPH--hemoprotein reductase] + O2 = (25R)-3alpha,7alpha,12alpha-trihydroxy-5beta-cholestan-26-oate + oxidized [NADPH--hemoprotein reductase] + H2O + H(+)
